Organism: Homo sapiens
Type: enzyme
EC: 3.4.19.12
Location: Cytoplasmic
General function: Involved in ubiquitin thiolesterase activity
Specific function: Ubiquitin C-terminal thioester + H(2)O = ubiquitin + a thiol
Domains: UCH (PF00443)

## Associated metabolites
Water

## Gene Ontology
Function: ubiquitin thiolesterase activity; thiolester hydrolase activity; hydrolase activity; catalytic activity; hydrolase activity, acting on ester bonds
Process: metabolic process; catabolic process; macromolecule catabolic process; cellular macromolecule catabolic process; modification-dependent macromolecule catabolic process; modification-dependent protein catabolic process; ubiquitin-dependent protein catabolic process

Protein: Ubiquitin carboxyl-terminal hydrolase (gene Em:AC008079.1, UniProt Q53Y90, HMDBP10112)